Compound: dTDP-L-ristosamine
KEGG compound C18092
Also called: dTDP-3-amino-2,3,6-trideoxy-L-allose; dTDP-3-amino-2,3,6-trideoxy-L-ribo-hexose

Properties:
- Formula: C16H27N3O13P2
- Exact mass: 531.1019
- Mol weight: 531.35

Reactions:
- K-252c + dTDP-L-ristosamine <=> Holyrine A + dTDP (R11122, EC 2.4.-.-)
- dTDP-3-amino-4-oxo-2,3,6-trideoxy-L-allose <=> dTDP-L-ristosamine (R11139)

Pathways:
- Staurosporine biosynthesis (map00404)
- Biosynthesis of secondary metabolites (map01110)
- Biosynthesis of nucleotide sugars (map01250)

Classification:
- Nucleotide sugars [br08020.html] > Monosaccharides vs nucleotides

Cross-references:
- PubChem: 96024309
- NIKKAJI: J2.783.601A
